Pathway: fatty acid metabolism
Organism: Mycolicibacterium smegmatis (strain ATCC 700084 / mc(2)155) (Mycobacterium smegmatis)

Class: Lipid metabolism

Member: Broad-specificity linear acyl-CoA dehydrogenase FadE5, gene fadE5 (MSMEG_0406), UniProt Q3L887, EC 1.3.8.8, 1.3.8.7, 1.3.8.1
  a long-chain 2,3-saturated fatty acyl-CoA + oxidized [electron-transfer flavoprotein] + H(+) = a long-chain (2E)-enoyl-CoA + reduced [electron-transfer flavoprotein] [RHEA:17721] PMID:32601219
  a medium-chain 2,3-saturated fatty acyl-CoA + oxidized [electron-transfer flavoprotein] + H(+) = a medium-chain (2E)-enoyl-CoA + reduced [electron-transfer flavoprotein] [RHEA:14477] PMID:32601219
  a short-chain 2,3-saturated fatty acyl-CoA + oxidized [electron-transfer flavoprotein] + H(+) = a short-chain (2E)-enoyl-CoA + reduced [electron-transfer flavoprotein] [RHEA:47196] PMID:32601219
  octadecanoyl-CoA + oxidized [electron-transfer flavoprotein] + H(+) = (2E)-octadecenoyl-CoA + reduced [electron-transfer flavoprotein] [RHEA:47240] PMID:32601219
  oxidized [electron-transfer flavoprotein] + hexadecanoyl-CoA + H(+) = (2E)-hexadecenoyl-CoA + reduced [electron-transfer flavoprotein] [RHEA:43448] PMID:32601219
  dodecanoyl-CoA + oxidized [electron-transfer flavoprotein] + H(+) = (2E)-dodecenoyl-CoA + reduced [electron-transfer flavoprotein] [RHEA:47296] PMID:32601219
  decanoyl-CoA + oxidized [electron-transfer flavoprotein] + H(+) = (2E)-decenoyl-CoA + reduced [electron-transfer flavoprotein] [RHEA:48176] PMID:32601219
  hexanoyl-CoA + oxidized [electron-transfer flavoprotein] + H(+) = (2E)-hexenoyl-CoA + reduced [electron-transfer flavoprotein] [RHEA:43464] PMID:32601219
  butanoyl-CoA + oxidized [electron-transfer flavoprotein] + H(+) = (2E)-butenoyl-CoA + reduced [electron-transfer flavoprotein] [RHEA:24004] PMID:32601219
  Cofactors: FAD
  Function: Acyl-CoA dehydrogenase that exhibits broad specificity for linear acyl-CoA substrates, with a preference for long-chain substrates.
  Evidence for the pathway: curator inference (PMID:32601219)
